MMP9 (matrix metallopeptidase 9 (gelatinase B, 92kDa gelatinase, 92kDa type IV collagenase))
Signalling relations curated in SPIKE. Organism: Homo sapiens.

- Member of: MMPs (family)
- Upstream: NFkB activates (+) MMP9 by transcription regulation [Ma 2004, PMID 15169910]
- Upstream: MIR204 inhibits (-) MMP9. Real-Time RT-PCR [Lee 2010, PMID 20369013]
- Upstream: AP-1_I regulates (effect not stated) MMP9 by transcription regulation [Belguise 2005, PMID 15608675] [Gurtner 1972, PMID 4565943] [Takagi 2009, PMID 19208844]
- Upstream: CREBBP activates (+) MMP9 by transcription regulation [Ma 2005, PMID 15894584]
- Upstream: GNRHR inhibits (-) MMP9 [Lamari 2006, PMID 17201186]
- Downstream: MMP9 inhibits (-) Collagen-IV [Roach 2002, PMID 11914015]
- Interacts with: COL4A6 (IP) [PMID 16189514]; AREG (IP) [PMID 16713569]; COL1A1 (IP) [PMID 16189514]; CD44 (IP) [PMID 16189514]; TIMP3 (IP) [PMID 16189514]; CXCL5 (IP) [PMID 16189514]; BTC (IP) [PMID 16189514]; MMP7 (IP) [PMID 16189514]